CueR regulon
Variovorax paradoxus S110, RegPrecise 3

Biological process: Copper resistance
Effector: Copper ion, (Cu+)
Regulator family: MerR
Regulator locus tag: Vapar_2999, Vapar_0029
Regulog: CueR - Comamonadaceae
Regulator type: Transcription factor
Regulation mode: activator (repressor)
Size: 4 genes in 3 operons
Method: comparative genomics reconstruction; positions are relative to the first gene's start codon

Regulated operons:
Operon cueR2
  Site: ACTCTCCCATGGTGTGAAGGC at -60 (score 4.6)
  cueR2 (Vapar_2999): Copper-responsive transcriptional regulator, MerR family
Operon copA
  Site: ACCTTGCCATGATGTGAGACT at -34 (score 4.8)
  copA (Vapar_0031): Copper-translocating P-type ATPase (EC 3.6.3.4)
Operon copZ-cueR
  Site: ACATTGACATCATGAGAAGGT at -70 (score 4.9)
  copZ (Vapar_0030): Copper chaperone
  cueR (Vapar_0029): Copper resistance ranscriptional regulator, MerR family
